probable ATP-dependent RNA helicase (PA3950)

Organism: Pseudomonas aeruginosa PAO1
Location: Cytoplasmic
Specific function: ATP-dependent helicase activity, nucleic acid binding, ATP binding

Gene Ontology
Function: ATP-dependent helicase activity; nucleic acid binding; ATP binding